Regulator: BMX
Type: protein
Organism: Homo sapiens
Identifier: P51813
Protein name: Cytoplasmic tyrosine-protein kinase BMX

Targets:
- BMX up-regulates the quantity of BCAR1 by phosphorylation at Tyr12. PMID 21937722
- BMX up-regulates PTK2 by phosphorylation at Tyr577. PMID 23716717
- BMX up-regulates the activity of RUFY1 by phosphorylation at Tyr400, Tyr389. PMID 11877430
- BMX up-regulates the activity of STAT3 by phosphorylation. PMID 22348200
- BMX down-regulates the activity of F2R by phosphorylation at Tyr381, Tyr383. PMID 31910739